Organism: Lactobacillus johnsonii NCC 533
Source: RegPrecise 3
Regulator type: RNA regulatory element
Size: 2 genes in 1 operons
Method: comparative genomics reconstruction; positions are relative to the first gene's start codon

Regulated operons:
- rplM-rpsI. Element: GTATGTTTGTCCACG... at -70 (score 45.8). Genes: rplM (LJ0367): LSU ribosomal protein L13p (L13Ae); rpsI (LJ0368): SSU ribosomal protein S9p (S16e).

Regulon: L13_leader regulon
Biological process: Ribosome biogenesis
Regulator family: RF00555
Regulog: L13_leader - Lactobacillaceae
